Curated chemical-gene interactions, Comparative Toxicogenomics Database
Organism: Leucoraja erinaceus

The compound results in increased activity of protein:
- NR1H5 (PMID 17567710)

Compound: Deoxycholic Acid (MeSH D003840)
